A drug group

Class
- Antineoplastic
- DG01918  Tyrosine kinase inhibitor

The drug group described above: Tozasertib
KEGG drug group DG01365

Members
- D08279  Tozasertib (USAN)
- D08344  Tozasertib lactate (USAN)
